Pathway: glycine biosynthesis
Organism: Sulfurihydrogenibium sp. (strain YO3AOP1)

Class: Amino-acid biosynthesis

Sub-pathway: glycine from L-serine
Step 1 of 1: Serine hydroxymethyltransferase, gene glyA (SYO3AOP1_1025), UniProt B2V9M1, EC 2.1.2.1
  (6R)-5,10-methylene-5,6,7,8-tetrahydrofolate + glycine + H2O = (6S)-5,6,7,8-tetrahydrofolate + L-serine [RHEA:15481]
  Cofactors: pyridoxal 5'-phosphate
  Location: Cytoplasm
  Evidence for the pathway: by sequence model
